cyanidin 3,7-diglucoside polyacylation biosynthesis

Source: MetaCyc pathway diagram

Identifier: PWY-7464

Processes:
1. 1-O-4-hydroxybenzoyl-β-D-glucose + cyanidin 3,7-di-O-β-D-glucoside => cyanidin 3-O-glucoside-7-O-(6-O-(p-hydroxybenzoyl)-glucoside) + D-glucopyranose
   catalysed by: anthocyanin 7-O-glucoside acyltransferase (acyl-glucose dependent) [vacuole]
2. 1-O-4-hydroxybenzoyl-β-D-glucose + cyanidin 3-O-glucoside-7-O-(6-O-(p-hydroxybenzoyl)-glucoside) => cyanidin 3-O-glucoside-7-O-(6-O-(4-O-(glucosyl)-oxybenzoyl)-glucoside) + 4-hydroxybenzoate + H+
   catalysed by: anthocyanin 7-O-(6-O-(p-hydroxybenzoyl)-glucoside) glucosyltransferase (acyl-glucose dependent) [vacuole]
3. 1-O-4-hydroxybenzoyl-β-D-glucose + cyanidin 3-O-glucoside-7-O-(6-O-(4-O-(glucosyl)-oxybenzoyl)-glucoside) => cyanidin 3-O-glucoside-7-O-(6-O-(4-O-(6-O-(p-hydroxybenzoyl)-glucosyl)-oxybenzoyl)-glucoside) + D-glucopyranose
   catalysed by: anthocyanin 7-O-glucoside acyltransferase (acyl-glucose dependent) [vacuole]
